TRPT1 (tRNA phosphotransferase 1)
Signalling relations curated in SPIKE. Organism: Homo sapiens.

- Interacts with: TRAF2 (Y2H) [PMID 16189514]